Relations of Homo sapiens SAP25 in Comparative Toxicogenomics Database, through Pathway Commons

SAP25 is affected by 17beta-estradiol [PMID 31614463]; Arsenic [PMID 25304211]; N(alpha)-methyl-L-tryptophan [PMID 31054353]; acrylamide [PMID 32763439]; dicrotophos [PMID 28302478]; ozone [PMID 35430440]; sodium arsenite [PMID 29301061]; urethane [PMID 28818685].